MNXR178139: DMK-FE-RXN.c

Reaction: a reduced iron-sulfur protein (MNXM5752) + Ox-Demethylmenaquinone-Oxidoreductases (MNXM588562) = iron-sulfur protein (MNXM57767) + Red-Demethylmenaquinol-Oxidoreductases (MNXM681080)
Not balanced or not checked.
Compounds:
- a reduced iron-sulfur protein (MNXM5752; metacycM:FeS-Proteins-Reduced)
- Ox-Demethylmenaquinone-Oxidoreductases (MNXM588562; seedM:cpd29435)
- iron-sulfur protein (MNXM57767; chebi:35135)
- Red-Demethylmenaquinol-Oxidoreductases (MNXM681080; seedM:cpd29566)

The same reaction in each source database:
- ModelSEED rxn27830 (DMK-FE-RXN.c): FeS-Proteins-Reduced + Ox-Demethylmenaquinone-Oxidoreductases = FeS-Proteins + Red-Demethylmenaquinol-Oxidoreductases
